Reaction: nucleoside:oxygen 5'-oxidoreductase (H2O2-forming)
KEGG reaction R05695

Equation:
Adenosine + 2 Oxygen + H2O <=> 9-Riburonosyladenine + 2 Hydrogen peroxide

Compounds:
- H2O (C00001, H2O)
- Oxygen (C00007, O2)
- Hydrogen peroxide (C00027, H2O2)
- Adenosine (C00212, C10H13N5O4)
- 9-Riburonosyladenine (C11501, C10H11N5O5)

Substrate-product pairs:
- Adenosine / 9-Riburonosyladenine (RC00291)
- Oxygen / Hydrogen peroxide (RC02755)

Enzymes:
- nucleoside oxidase (H2O2-forming) (EC 1.1.3.39)

Comment:
- two-step reaction (R05696 + R05697)

Cross-references:
- RHEA: 15492
